Exchange and demand reactions in Saccharomyces cerevisiae
Subsystem of Szappanos2011_GeneticInteractionNetwork_YeastMetabolism (BioModels MODEL1107190000), a genome-scale metabolic model of Saccharomyces cerevisiae. It holds 164 reactions.

Boundary reactions, extra_organism, leaves the system: 1 3 beta D Glucan; 2 Hydroxybutyrate; 2 methylbutyl acetate; 2 methylbutyraldehyde; 2 methyl 1 butanol; 2 methylpropanal; 2 phenylethanol; 3 Carboxy 3 hydroxy 4 methylpentanoate; 3 Methylbutanal; S 3 Methyl 2 oxopentanoate; 4 Aminobutanoate; 4 Aminobenzoate; 5 Amino 4 oxopentanoate; 8 Amino 7 oxononanoate; N N bisformyl dityrosine; L Arabinitol; Acetate; Acetaldehyde; Acetic ester; Adenine; Adenosine; 2 Oxoglutarate; L Alanine; Allantoin; Allantoate; S Adenosyl L methionine; D Arabinose; L Arabinose; L Arginine; L Asparagine; L Aspartate; R R 2 3 Butanediol; Biotin; Choline; Citrate; CO2; L Carnitine; Cytosine; L Cysteine; Cytidine; Deoxyadenosine; 7 8 Diaminononanoate; Decanoate n C100; Deoxycytidine; Dodecanoate n C120; Deoxyguanosine; Deoxyinosine; dTTP; Deoxyuridine; episterol; episterol ester yeast specific; Ergosterol; ergosterol ester yeast specific; Ethanolamine; Ethanol; fecosterol; fecosterol ester yeast specific; FMN; Formate; D Fructose; Fumarate; sn Glycero 3 phosphocholine; sn Glycero 3 phospho 1 inositol; D Galactose; D Galacturonate; D Glucosamine 6 phosphate; Glycolaldehyde; L Glutamine; L Glutamate; Glyoxylate; Glycine; Glycerol; Guanosine; Oxidized glutathione; Reduced glutathione; Guanine; Hexadecanoate n C160; Hexadecenoate n C161; hexacosanoate n C260; L Histidine; Hypoxanthine; isoamyl acetate; Isoamyl alcohol; isobutyl acetate; isobutyl alcohol; Indole 3 acetaldehyde; L Isoleucine; Indole 3 ethanol; myo Inositol; Inosine; D Lactate; L Lactate; Lanosterol; lanosterol ester yeast specific; L Leucine; L Lysine; L Malate; Maltose; D Mannose; Melibiose; L Methionine; S Methyl L methionine; Nicotinate; Nicotinamide adenine dinucleotide phosphate; NMN; Oxaloacetate; octadecanoate n C180; octadecenoate n C181; octadecadienoate n C182; Ornithine; Phenylacetaldehyde; Adenosine 3 5 bisphosphate; Phosphatidylcholine yeast specific; Pectin; peptide; L Phenylalanine; Phenethyl acetate; R Pantothenate; L Proline; phosphatidyl 1D myo inositol yeast specific; Putrescine; Pyruvate; D Ribose; Riboflavin; D Sorbitol; L Sorbitol; L Serine; Sulfite; Spermidine; Spermine; L Sorbose; Succinate; Sucrose; Taurine; Thiamin; Thiamin monophosphate; Thiamine diphosphate; L Threonine; Thymine; Thymidine; Trehalose; L Tryptophan; tetradecanoate n C140; L Tyrosine; Uracil; Urea; Uridine; L Valine; Xanthine; Xanthosine.

Boundary reactions, extra_organism, leaves the system: D Xylose; Xylitol; zymosterol; zymosterol ester yeast specific.

Boundary reactions, extra_organism, both ways: Fe2; D Glucose; H2O; H; potassium; Sodium; Ammonium; O2; Phosphate; Sulfate.